Organism: Campylobacter jejuni subsp. jejuni serotype O:2 (strain ATCC 700819 / NCTC 11168)

Sub-pathway: L-seryl-tRNA(Sec) from L-serine and tRNA(Sec)
Step 1 of 1: Serine--tRNA ligase, gene serS (Cj0389), UniProt Q9PIB3, EC 6.1.1.11
  tRNA(Ser) + L-serine + ATP = L-seryl-tRNA(Ser) + AMP + diphosphate + H(+) [RHEA:12292]
  tRNA(Sec) + L-serine + ATP = L-seryl-tRNA(Sec) + AMP + diphosphate + H(+) [RHEA:42580]
  Location: Cytoplasm
  Evidence for the pathway: by sequence model

Sub-pathway: selenocysteinyl-tRNA(Sec) from L-seryl-tRNA(Sec) (bacterial route)
Step 1 of 1: L-seryl-tRNA(Sec) selenium transferase, gene selA (Cj1378), UniProt Q9PMS2, EC 2.9.1.1
  L-seryl-tRNA(Sec) + selenophosphate + H(+) = L-selenocysteinyl-tRNA(Sec) + phosphate [RHEA:22728]
  Cofactors: pyridoxal 5'-phosphate
  Location: Cytoplasm
  Evidence for the pathway: by sequence model

Pathway: selenocysteinyl-tRNA(Sec) biosynthesis (aminoacyl-trna biosynthesis) in Campylobacter jejuni subsp. jejuni serotype O:2 (strain ATCC 700819 / NCTC 11168).
